MNXR120912: reaction in the MetaNetX namespace

Reaction: diphosphate (MNXM11) + (31R)-8,12-diethylbacteriochlorophyll d (MNXM165287) = (2E,6E)-farnesyl diphosphate (MNXM1363833) + (31R)-8,12-diethylbacteriochlorophyllide d (MNXM163621) + H(+) (MNXM1)
Mass and charge balanced.
Compounds:
- diphosphate (MNXM11; chebi:33019), HO7P2, charge -3, SMILES [H]OP(=O)([O-])OP(=O)([O-])[O-]
- (31R)-8,12-diethylbacteriochlorophyll d (MNXM165287; metacycM:CPD-18851), C49H59MgN4O4, charge -1, SMILES CCC1=C(C)C2=CC3=C([C@@H](C)O)C(C)=C4C=C5[C@@H](C)[C@H](CCC(=O)OC/C=C(\C)CC/C=C(\C)CCC=C(C)C)C6=N5~[Mg]5(N43)N3C(=CC1=N2~5)C(CC)=C1C(=O)[CH-]C6=C13
- (2E,6E)-farnesyl diphosphate (MNXM1363833; chebi:175763), C15H25O7P2, charge -3, SMILES CC(C)=CCC/C(C)=C/CC/C(C)=C/COP(=O)([O-])OP(=O)([O-])[O-]
- (31R)-8,12-diethylbacteriochlorophyllide d (MNXM163621; metacycM:CPD-18848), C34H34MgN4O4, charge -2, SMILES CCC1=C(C)C2=CC3=C([C@@H](C)O)C(C)=C4C=C5[C@@H](C)[C@H](CCC(=O)[O-])C6=N5~[Mg]5(N43)N3C(=CC1=N2~5)C(CC)=C1C(=O)[CH-]C6=C13
- H(+) (MNXM1; mnx:PROTON), H, charge 1, SMILES [H+]
EC numbers: 2.5.1.bl

The same reaction in each source database:
- MetaCyc RXN-17438: (31R)-8,12-diethylbacteriochlorophyllide d + (2E,6E)-farnesyl diphosphate + H+ => (31R)-8,12-diethylbacteriochlorophyll d + diphosphate
